# COPI vesicle coat complex
Organism: Saccharomyces cerevisiae S288C
Complex Portal accession: CPX-1652
Also called: Coatomer complex; COG complex; Conserved oligomeric Golgi complex; Golgi transport complex; COPA-COPB-COPB2-COPD-COPE-COPG-COPZ

Coats vesicles which bud from the Golgi membrane and subsequently transport proteins from the cis end of the Golgi complex back to the rough endoplasmic reticulum (ER), where they were originally synthesized (retrograde transport), and between Golgi compartments. The complex binds to di-lysine motifs and reversibly associates with Golgi non-clathrin-coated vesicles, which further mediate biosynthetic protein transport from the ER, via the Golgi to the trans Golgi network. Cargo containing the sorting motifs KKXX and KXKXX interact with COPI to form carriers.

Gene Ontology: retrograde vesicle-mediated transport, Golgi to endoplasmic reticulum (GO:0006890); structural molecule activity (GO:0005198); COPI vesicle coat (GO:0030126)

Components:
1. SEC21 (Coatomer subunit gamma, UniProt P32074)
2. SEC28 (Coatomer subunit epsilon, UniProt P40509)
3. SEC26 (Coatomer subunit beta, UniProt P41810)
4. SEC27 (Coatomer subunit beta', UniProt P41811)
5. RET2 (Coatomer subunit delta, UniProt P43621)
6. RET3 (Coatomer subunit zeta, UniProt P53600)
7. COP1 (Coatomer subunit alpha, UniProt P53622)

PDB structures: 3MKQ, 3MV3
Evidence: physical interaction evidence used in manual assertion (ECO:0000353); intact:EBI-807258